Relations between molecules in a Homo sapiens pathway from NCI Pathway Interaction Database.
These relations were computed from reaction records, so a cited paper may support only one of the underlying steps.

Ca ++ affects HES1, PARP1, TLE1 [PMID 15607978].
17beta-hydroxy-5alpha-androstan-3-one affects AR [PMID 9073609, 9846162, 10188193, 10402478, 10910998, 11118046 and 90 more]; NCOA1 [PMID 16648561].
testosterone affects AR [PMID 9073609, 9710597, 12376534, 12960001, 14628596, 15041469 and 32 more]; NCOA1 [PMID 33359661].
CAMK2D changes the state of TLE1 [PMID 15607978].
JAK2 changes the state of STAT3 [PMID 7510216, 7512451, 7521688, 7574495, 7722452, 8140422 and 466 more].
CAMK2D controls phosphorylation of HES1, PARP1 [PMID 15607978].
HES1 controls phosphorylation of STAT3 [PMID 15156153].
JAK2 controls phosphorylation of STAT3 [PMID 7722452, 8626374, 8631962, 8782827, 9038232, 9153303 and 435 more].
CREBBP controls expression of ASCL1 [PMID 15607978].
Each of CTBP1, KDM1A, RBBP8 controls expression of HEY1 [PMID 10964718, 11486044, 16287852, 17392792].
Each of EP300, MAML1, MAML2 controls expression of HES1 [PMID 7566092, 9570950, 9694793, 10205173, 10747963, 10913198 and 12 more].
Each of HDAC1, NCOR1, NCOR2 controls expression of HES1 [PMID 7566092, 9570950, 9694793, 10205173, 11101851, 11604511 and 1 more].
HES1 controls expression of ASCL1 [PMID 10851137, 15607978]; BGLAP [PMID 16753023]; CD4 [PMID 9819403, 11287612]; CDKN1B [PMID 15870295]; E2F1 [PMID 15467735]; GAA [PMID 11038350, 12065598]; GHR [PMID 19116245]; NEUROG3 [PMID 11334435, 12972610]; PTGDS [PMID 12488457]; RCAN1 [PMID 15866158].
HES6 controls expression of ASCL1 [PMID 10851137, 15607978]; NEUROG3 [PMID 11334435, 12972610].
HEY1 controls expression of E2F1 [PMID 15467735]; KDR [PMID 16782059].
MYB controls expression of CD4 [PMID 9819403, 11287612].
NOTCH1 controls expression of HES1 [PMID 7566092, 9570950, 9694793, 10205173, 10747963, 10913198 and 13 more]; HEY1 [PMID 10964718, 11044625, 11486044, 15107403, 16287852, 17392792 and 1 more]; HEY2 [PMID 10964718, 11044625, 11095750, 11741889, 15107403, 20972443].
PARP1 controls expression of ASCL1 [PMID 10851137, 15607978].
RB1 controls expression of BGLAP [PMID 7891679, 9182762, 11038178, 11545733, 12231506, 14765127 and 7 more].
RBPJ controls expression of HES1 [PMID 7566092, 9570950, 9694793, 10205173, 10747963, 10913198 and 12 more]; HEY1 [PMID 10964718, 11044625, 11486044, 11971902, 14672936, 15107403 and 7 more]; HEY2 [PMID 10964718, 11044625, 11095750, 11741889, 11971902, 15107403 and 4 more].
RUNX2 controls expression of BGLAP [PMID 7891679, 9182762, 11038178, 11545733, 12110689, 12231506 and 9 more].
SPEN controls expression of HES1 [PMID 7566092, 9570950, 10205173, 11101851, 11604511, 12370315 and 1 more]; HEY1 [PMID 10964718, 11486044, 16287852, 17392792].
TLE1 controls expression of ASCL1 [PMID 10851137, 15607978]; RCAN1 [PMID 15866158].
TWIST1 controls expression of HES1 [PMID 7566092, 9570950, 9694793, 10205173, 10747963, 11101851 and 2 more].
YY1 controls expression of GAA [PMID 11038350, 12065598].
Found in complexes with one another: CTBP1, KDM1A, RBBP8, RBPJ, SPEN [PMID 10196224, 12374742, 12700765, 16140033, 16287852].
Found in complexes with one another: EP300, MAML1, NOTCH1, RBPJ [PMID 11390662, 11997524, 12374742, 12913000, 14681455, 15546612 and 3 more].
Found in complexes with one another: HDAC1, NCOR1, RBPJ [PMID 9694793, 10049357, 11013263].
Found in complexes with one another: EP300, MAML2, NOTCH1, RBPJ.
Found in complexes with one another: HES1, HEY1, RBPJ.
Found in complexes with one another: HDAC1, NCOR2, RBPJ [PMID 9150137, 9694793, 11013263, 11486045, 11509665, 11731482].
Found in complexes with one another: CREBBP, HES1, PARP1 [PMID 15607978].
Found in complexes with one another: GATA1, HES1, HEY1.
Found in complexes with one another: HES1, RB1, RUNX2.
Found in complexes with one another: HES1, PARP1, TLE1 [PMID 15607978].
Found in complexes with one another: HES1, HES6.
Found in complexes with one another: HES1, JAK2.
Found in complexes with one another: HES1, MYB.
Found in complexes with one another: HES1, PTF1A.
Found in complexes with one another: AR, HEY1, NCOA1.
Found in complexes with one another: GATA4, HEY1.
Found in complexes with one another: GATA6, HEY1.
Found in complexes with one another: HEY1, MYOD1.
Found in complexes with one another: EP300, GATA1.
Found in complexes with one another: ARNT, HEY2.
Found in complexes with one another: GATA4, HEY2.
Found in complexes with one another: GATA6, HEY2.
Found in complexes with one another: HEY2, RUNX2.
Found in complexes with one another: ARNT, HIF1A [PMID 8663540, 14681455, 23033253, 27721191, 30429208].
Found in complexes with one another: MYOD1, TCF3.

Genes (48): AR, ARNT, ASCL1, BGLAP, CAMK2D, CD4, CDKN1B, CREBBP, CTBP1, E2F1, EP300, GAA, GATA1, GATA4, GATA6, GHR, HDAC1, HES1, HES6, HEY1, HEY2, HIF1A, JAK2, KDM1A, KDR, MAML1, MAML2, MYB, MYOD1, NCOA1, NCOR1, NCOR2, NEUROG3, NOTCH1, PARP1, PTF1A, PTGDS, RB1, RBBP8, RBPJ, RCAN1, RUNX2, SPEN, STAT3, TCF3, TLE1, TWIST1, YY1
Small molecules (3): 17beta-hydroxy-5alpha-androstan-3-one; Ca ++; testosterone

Pathway: Notch-mediated HES/HEY network